# perR

Organism: Bacillus subtilis 168
Source: DBTBS 4.1

Genes
Genes Synonyms Direction Genome position Function COG ID
perR ygaG + 944487..944924 COG0735P

Operon evidence: downstream gene is on the opposite strand
Reference: Fuangthong M, et al. (2002)

Promoters

Binding factor Regulation Location Absolute position Binding seq.(cis-element) Experimental evidence
PerR Negative -13:+13 944427..944452 TTACACTAATTATAAACATTACAATG Fuangthong M, et al. (2002): FT
PerR Negative -4:+19 944436..944458 TTATAAACATTACAATGTAAGAA Fuangthong M, et al. (2002): FT
SigA Promoter -41:+5 944399..944444 ATCAATTGACAAATTATCGTAGAAAGAGTTACACTAATTATAAACA Fuangthong M, et al. (2002): PE HM

Terminator

Terminator sequence Absolute position Position from stop codon Free energy [kcal/mol] Downstream of
AAAAATAAGCTGACCGCACGAAACGGTCAGCTTATTTTATTTCGACATT
     >>>>>>>>>>>       <<<<<<<<<<<
944928..944956
4..32
-19.8
perR
